# PDE8A-PDE8B complex

Organism: Homo sapiens
Source: CORUM
Cell line: HEK293 cells
Purification: far western blotting; mass spectrometry studies of complexes; flag tag
Reference: PMID 33961781

T cell activation has been shown to induce PDE8, a PDE isoform with 40- to 100-fold greater affinity for cAMP than PDE4. PDE8 regulates rapid Teff cell adhesion and proliferation independent of the inducible cAMP early repressor (ICER). Endothelial cells also express PDE8 (PMID: 20711499).

Subunits (2):
- PDE8A (phosphodiesterase 8A): High affinity cAMP-specific and IBMX-insensitive 3',5'-cyclic phosphodiesterase 8A
- PDE8B (phosphodiesterase 8B): High affinity cAMP-specific and IBMX-insensitive 3',5'-cyclic phosphodiesterase 8B

Functions: 3',5'-cyclic-AMP phosphodiesterase activity; cell adhesion; regulation of cAMP-mediated signaling
Drugs: Inhibition of PDE8 by the PDE inhibitor dipyridamole (DP) activates cAMP signaling and suppresses two major integrins involved in Teff cell adhesion (PMID: 20711499).
